# Leucomycin A1
KEGG compound C14056

Properties:
Formula: C40H67NO14
Exact mass: 785.4562
Mol weight: 785.96

Classification:
Lipids > PK  Polyketides > PK04 Macrolides and lactone polyketides

Cross-references:
CAS: 16846-34-7
PubChem: 854294
ChEBI: 34812
KNApSAcK: C00018710
J-GLOBAL: J980F
